Organism: Escherichia coli APEC O1
EC: 2.1.2.13, 1.1.1.305
Specific function: Bifunctional enzyme that catalyzes the oxidative decarboxylation of UDP-glucuronic acid (UDP-GlcUA) to UDP-4-keto-arabinose (UDP-Ara4O) and the addition of a formyl group to UDP-4-amino-4-deoxy-L-arabinose (UDP-L-Ara4N) to form UDP-L-4-formamido-arabinose (UDP-L-Ara4FN). The modified arabinose is attached to lipid A and is required for resistance to polymyxin and cationic antimicrobial peptides.
Domains: Formyl_trans_N (PF00551), Epimerase (PF01370), Formyl_trans_C (PF02911)

Associated metabolites:
Lipopolysaccharide; Polymyxin

Pathways:
Amino sugar and nucleotide sugar metabolism (map00520); Cationic antimicrobial peptide (CAMP) resistance (map01503); lipopolysaccharide biosynthesis; UDP-4-deoxy-4-formamido-beta-L-arabinose biosynthesis

Gene Ontology:
Biological process: lipid A biosynthetic process; lipopolysaccharide biosynthetic process; response to antibiotic
Molecular function: UDP-4-amino-4-deoxy-L-arabinose formyltransferase activity; UDP-glucuronic acid dehydrogenase activity

References:
PMID 17293413

Protein: Bifunctional polymyxin resistance protein ArnA (gene ARNA, UniProt A1ADA7, HMDBP13769)